N(7)-methylguanine-tRNA biosynthesis in Anaeromyxobacter dehalogenans (strain 2CP-C)

Class: tRNA modification

Member: tRNA (guanine-N(7)-)-methyltransferase, gene trmB (Adeh_3785), UniProt Q2IG43, EC 2.1.1.33
  guanosine(46) in tRNA + S-adenosyl-L-methionine = N(7)-methylguanosine(46) in tRNA + S-adenosyl-L-homocysteine [RHEA:42708]
  Function: Catalyzes the formation of N(7)-methylguanine at position 46 (m7G46) in tRNA.
  Evidence for the pathway: by sequence model
